CJ-16,173, CJ-15,696, citridone B, citridone A and 1 more biosynthetic gene cluster from Penicillium sp. (MIBiG BGC0002268)

Organism: Penicillium sp. (NCBI taxon 5081)
Biosynthetic class: PKS; NRPS, Type I
Locus: MT603584.1, positions 1-26854. Evidence linking the locus to the compound: Heterologous expression
Annotation: completeness unknown, quality questionable.

Compounds
CJ-16,173: SMILES C/C=C/1\CO[C@@H]([C@]2([C@@H]1OC3=C2C(=O)C(=CN3)C4=CC=CC=C4)C)O; database ids npatlas:NPA010822
CJ-15,696: SMILES C/C=C(\C)/[C@@H]1[C@](C2=C(O1)NC=C(C2=O)C3=CC=CC=C3)(C)C=O; database ids npatlas:NPA009900
citridone B: SMILES CC([C@]1([C@H]2[C@@]([C@H](O1)O)(C3=C(O2)NC=C(C3=O)C4=CC=CC=C4)C)C)O; database ids npatlas:NPA003700
citridone A: SMILES C[C@H]1[C@@H]2C3=C(C(=CNC3=O)C4=CC=CC=C4)O[C@@]2(C=C1C)C; database ids npatlas:NPA003778
citridone B': SMILES CC([C@]1([C@H]2[C@@]([C@@H](O1)O)(C3=C(O2)NC=C(C3=O)C4=CC=CC=C4)C)C)O; database ids npatlas:NPA012901

Genes, in cluster order
QNH68018.1 (533 aa, + strand): PfpE. predicted role: biosynthetic, additional; domains p450
QNH68019.1 (505 aa, - strand): PfpB. predicted role: biosynthetic, additional; domains p450
QNH68020.1 (580 aa, + strand): PfpD. predicted role: biosynthetic, additional; domains p450
QNH68021.1 (320 aa, - strand): PfpC
QNH68022.1 (445 aa, + strand): PfpF. predicted role: transport
QNH68023.1 (766 aa, + strand): PfpG
QNH68024.1 (4029 aa, + strand): PfpA. predicted role: biosynthetic; domain order PKS_KS(Iterative-KS) - PKS_AT - PKS_DH - cMT - PKS_KR - PKS_PP - Condensation_LCL - AMP-binding - PCP - TD

Assembly line
Module Unk01 on QNH68024.1 (NRPS type1): adenylation selecting phenylalanine [Structure-based inference [PMID 32779306]]

References: PMID 32779306